Compound: dTDP-4-methylamino-2,4-dideoxy-beta-L-xylose
KEGG compound C21355

Properties:
* Formula: C16H27N3O13P2
* Exact mass: 531.1019
* Mol weight: 531.35

Reactions:
* S-Adenosyl-L-methionine + dTDP-4-amino-2,4-dideoxy-beta-L-xylose <=> S-Adenosyl-L-homocysteine + dTDP-4-methylamino-2,4-dideoxy-beta-L-xylose (R11476, EC 2.1.1.-)

Pathways:
* Polyketide sugar unit biosynthesis (map00523)
* Biosynthesis of secondary metabolites (map01110)

Cross-references:
* PubChem: 328082923
